Signalling family: Signaling by Lymphotactin
Organism: Homo sapiens
Source: CellPhoneDB v5

Ligand -> receptor pairs (+ joins subunits):
- XCL1 -> XCR1 (ligand-receptor; PMID 24218476)
- XCL2 -> XCR1 (ligand-receptor)

Ligand-side genes: XCL1 (Lymphotactin); XCL2 (Cytokine SCM-1 beta)
Receptor genes: XCR1 (Chemokine XC receptor 1)